Pathway: L-methionine biosynthesis via de novo pathway
Organism: Alteromonas mediterranea (strain DSM 17117 / CIP 110805 / LMG 28347 / Deep ecotype)

Class: Amino-acid biosynthesis

Sub-pathway: O-succinyl-L-homoserine from L-homoserine
Step 1 of 1: Homoserine O-succinyltransferase, gene metAS (MADE_1006030), UniProt B4RUL1, EC 2.3.1.46
  L-homoserine + succinyl-CoA = O-succinyl-L-homoserine + CoA [RHEA:22008] PMID:28581482
  Location: Cytoplasm
  Function: Transfers a succinyl group from succinyl-CoA to L-homoserine, forming succinyl-L-homoserine.
  Evidence for the pathway: by sequence model
